MetaCyc pathway class: Degradation/Utilization/Assimilation (part 1 of 3)

ModelSEED biochemistry holds 3660 reactions in this class.

Narrower classes: ; β-Alanine Degradation; γ-Resorcylate Degradation; (S)-Malate Degradation; 2,3-Butanediol Degradation; 2-Aminobenzoate Degradation; 2-Chloroacrylate-Degradation; 2-Methylcitrate Cycle; 2-Nitrobenzoate Degradation; 2-Nitrophenol Degradation; 2-Oxobutanoate Degradation; 3 Chlorotoluene Degradation; 3-Chlorobenzoate Degradation; 3-Chlorocatechol Degradation; 4-Aminobutanoate Degradation; 4-Nitrophenol Degradation; 4-Nitrotoluene Degradation; 4-Toluenesulfonate Degradation; Abscisic Acid Degradation; Acetaldehyde Biosynthesis; Acetone Degradation; Acid Resistance; Acrylonitrile Degradation; Adenosine Nucleotide Degradation; Alcohol Degradation; Aldehyde Degradation; Alkaloid Degradation; Alkene Degradation; Allantoin Degradation; Amine and Polyamine Degradation; Amino Acid Degradation; Ammonia Assimilation; Ammonia Oxidation; Anhydromuropeptide Recycling; Aromatic Compound Degradation; Assimilatory Sulfate Reduction; Atrazine Degradation; Autotrophic CO2 Fixation; Benzoate Degradation; Benzoyl-CoA Degradation; Bile Acid Degradation; C1 Compound Utilization and Assimilation; Caffeine Degradation; Camphor Degradation; Carbohydrate Degradation; Carbon Disulfide Degradation; Carbon Tetrachloride Degradation; Carboxylate Degradation; Carnitine Degradation; Carrageenan Degradation; Carveol Degradation; Catechol Degradation; Cellulose Degradation; Chitin Degradation; Chlorinated Compound Degradation; Chloroaromatic Compound Degradation; Chlorobenzene Degradation; Chlorobenzoate Degradation; Chlorocatechol Degradation; Chlorophyll a Degradation; Chlorotoluene Degradation; Cholesterol Degradation; Choline Degradation; CO2 Fixation; Cofactor, Prosthetic Group, Electron Carrier Degradation; Creatinine Degradation; Cyanogenic Glucoside Degradation; Cyclitol Degradation; Cytokinin Degradation; D-Amino Acid Degradation; D-arabinose Degradation; D-Galactarate Degradation; D-Galacturonate Degradation; D-Glucarate Degradation; D-Glucuronate Degradation; Degradation/Utilization/Assimilation-Other; Denitrification; Dichlorotoluene Degradation; Dimethylbenzene Degradation; Dimethylsulfide Degradation; Dimethylsulfoniopropanoate Degradation; Dinitrotoluene Degradation; Dissimilatory Sulfate Reduction; Entner-Duodoroff Pathways; Erythritol Degradation; Ethanol Degradation; Fatty Acid and Lipid Degradation; Fatty Acid Degradation; Fermentation to Acetate; Fermentation to Propanoate; Flavonoid Degradation; Fluorene Degradation; Formaldehyde Assimilation; Formaldehyde Oxidation; Galactose Degradation; Gallate Degradation; Gentisate Degradation; Gibberellin Degradation; Gibberellin Inactivation; Ginsenoside Degradation; Glucosinolate Activation; Glycan Degradation; Glycerol Degradation; Glycine Betaine Degradation; Glycine Degradation; Glycogen Degradation; Glycolate Degradation; Glycosaminoglycan Degradation; glyphosate degradation; Guanosine Nucleotide Degradation; Heme Degradation; Hormone Degradation; Hydrogen Sulfide Biosynthesis; hydroxy-L-proline Degradation; Indole-3-acetate Degradation; Inorganic Nutrient Metabolism; Iron Metabolism; L-alanine Degradation; L-arabinose Degradation; L-arginine Degradation; L-Ascorbate Degradation; L-asparagine Degradation; L-aspartate Biosynthesis; L-aspartate Degradation; L-cysteine Degradation; L-glutamate Biosynthesis; L-glutamate Degradation; L-glutamine Degradation; L-histidine Degradation; L-homocysteine Degradation; L-isoleucine Degradation; L-leucine Degradation; L-lysine Degradation; L-methionine Degradation; L-phenylalanine Degradation; L-proline Degradation; L-rhamnose Degradation; L-serine Degradation; L-threonine Degradation; L-tryptophan Degradation; L-tyrosine Degradation; L-valine Degradation; Lactaldehyde Degradation; Lactose Degradation; Limonene Degradation; Malonate Degradation; Mandelate Degradation; Manganese Oxidation; Melatonin Degradation; methane oxidation to methanol; Methanol Oxidation; Methylamine Degradation; Methylglyoxal Detoxification; Methylphosphonate Degradation; Methylthiopropanoate Degradation; N-acetylglucosamine degradation; N-Acetylneuraminate and N-Acetylmannosamine Degradation; Naphthalene Degradation; Nicotinate Degradation; Nicotine Degradation; Nitrate Reduction; Nitroaromatic Compound Degradation; Nitrobenzene Degradation; Nitrobenzoate Degradation; Nitrogen Compound Metabolism; Nitrogen Containing Glucoside Degradation; Nitrogen Containing Secondary Compound Degradation; Nitrogen fixation; Nitrophenol Degradation; Nitrotoluene Degradation; Nucleoside and Nucleotide Degradation; Other Amino Acid Degradation; Oxalate Degradation; Pectin Degradation; Pentose Phosphate Pathways; Phenol Degradation; Phenolic Compound Degradation; Phenylacetate Degradation; Phenylethylamine Degradation; Phenylpropanoid Derivative Degradation; Phosphorus Compound Metabolism; Phytate Degradation; Phytoalexin Degradation; Plant Hormone Degradation; Polymeric Compound Degradation; Polysaccharide Degradation; Propane Degradation; Propanoate Degradation; Protein Degradation; Proteinogenic Amino Acid Degradation; Protocatechuate Degradation; Purine Nucleotide Degradation; Putrescine Biosynthesis; Putrescine Degradation; Pyrimidine Deoxyribonucleoside Degradation; Pyrimidine Nucleobase Degradation; Pyrimidine Nucleotide Degradation; Pyrimidine Ribonucleoside Degradation; Pyruvate Fermentation to Acetate; pyruvate fermentation to lactate; Pyruvate Fermentation to Propanoate; Quinate Degradation; Reductive TCA Cycles; Rhamnogalacturonan Type I Degradation; Rubber Degradation; S-methyl-5'-thioadenosine Degradation; S-methyl-5-thio-α-D-ribose 1-phosphate degradation; s-Triazine Degredation; Salicylate Degradation; Secondary Metabolite Degradation; Selenium Metabolism; Seleno-Amino Acid Detoxification; Sesquiterpenoid Degradation; Shikimate Degradation; Spermine and Spermidine Degradation; Starch Degradation; Steroid Degradation; Succinate Degradation; Sucrose Degradation; Sugar Acid Degradation; Sugar Alcohol Degradation; Sugar Degradation; Sugar Derivative Degradation; Sulfide Oxidation; Sulfite Oxidation; Sulfoacetaldehyde Degradation; Sulfoaromatic Compound Degradation; Sulfolactate Degradation; Sulfoquinovose Degradation; Sulfur Compound Metabolism; Sulfur Disproportionation; Sulfur Oxidation; Sulfur Reduction; Taurine Degradation; Terpenoid Degradation; Tetrapyrrole Degradation; Tetrathionate Oxidation; Tetrathionate Reduction; Thiocyanate Degradation; Thiosulfate Disproportionation; Thiosulfate Oxidation; Thyroid Hormone Metabolism; Toluene Degradation; Trehalose Degradation; Uracil Degradation; Urate Degradation; Urea Degradation; UTP and CTP Dephosphorylation; Vanillin Degradation; Xylan Degradation; Xyloglucan Degradation; Xylose Degradation

Pathways whose reactions all fall in this class (1108):
- α-tocopherol degradation (4 reactions)
- β-(1,4)-mannan degradation (10 reactions)
- β-1,4-D-mannosyl-N-acetyl-D-glucosamine degradation (3 reactions)
- β-alanine betaine biosynthesis (3 reactions)
- β-alanine degradation I (2 reactions)
- β-alanine degradation II (2 reactions)
- β-D-glucuronide and D-glucuronate degradation (4 reactions)
- γ-butyrobetaine degradation (6 reactions)
- γ-hexachlorocyclohexane degradation (14 reactions)
- γ-resorcylate degradation I (7 reactions)
- γ-resorcylate degradation II (6 reactions)
- ι-carrageenan degradation (1 reactions)
- κ-carrageenan degradation (4 reactions)
- λ-carrageenan degradation (2 reactions)
- (+)-camphor degradation (11 reactions)
- (-)-camphor degradation (11 reactions)
- (-)-dehydrodiconiferyl alcohol degradation (7 reactions)
- (1,3)-β-D-xylan degradation (3 reactions)
- (1,4)-β-D-xylan degradation (2 reactions)
- (4R)-carveol and (4R)-dihydrocarveol degradation (20 reactions)
- (4S)-carveol and (4S)-dihydrocarveol degradation (21 reactions)
- (aminomethyl)phosphonate degradation (8 reactions)
- (R)-cysteate degradation (3 reactions)
- (R,R)-butanediol biosynthesis (2 reactions)
- (R,R)-butanediol degradation (2 reactions)
- (S)-propane-1,2-diol degradation (5 reactions)
- (S,S)-butanediol biosynthesis (1 reactions)
- (S,S)-butanediol degradation (1 reactions)
- 1,2,4,5-tetrachlorobenzene degradation (2 reactions)
- 1,2,4-trichlorobenzene degradation (2 reactions)
- 1,2-dichlorobenzene degradation (2 reactions)
- 1,2-dichloroethane degradation (5 reactions)
- 1,3-dichlorobenzene degradation (2 reactions)
- 1,3-dimethylbenzene degradation to 3-methylbenzoate (4 reactions)
- 1,4-dichlorobenzene degradation (12 reactions)
- 1,4-dimethylbenzene degradation to 4-methylbenzoate (4 reactions)
- 1,8-cineole degradation (5 reactions)
- 1-chloro-2-nitrobenzene degradation (1 reactions)
- 10-cis-heptadecenoyl-CoA degradation (yeast) (12 reactions)
- 10-trans-heptadecenoyl-CoA degradation (MFE-dependent, yeast) (6 reactions)
- 10-trans-heptadecenoyl-CoA degradation (reductase-dependent, yeast) (12 reactions)
- 2'-deoxy-α-D-ribose 1-phosphate degradation (3 reactions)
- 2,2'-dihydroxybiphenyl degradation (15 reactions)
- 2,3-dihydroxybenzoate degradation (8 reactions)
- 2,4,5-trichlorophenoxyacetate degradation (11 reactions)
- 2,4,6-trichlorophenol degradation (11 reactions)
- 2,4,6-trinitrophenol and 2,4-dinitrophenol degradation (7 reactions)
- 2,4,6-trinitrotoluene degradation (24 reactions)
- 2,4-dichlorophenoxyacetate degradation (2 reactions)
- 2,4-dichlorotoluene degradation (10 reactions)
- 2,4-dinitroanisole degradation (1 reactions)
- 2,4-dinitrotoluene degradation (9 reactions)
- 2,4-xylenol degradation to protocatechuate (7 reactions)
- 2,5-dichlorotoluene degradation (8 reactions)
- 2,5-xylenol and 3,5-xylenol degradation (13 reactions)
- 2,6-dinitrotoluene degradation (3 reactions)
- 2-amino-3-carboxymuconate semialdehyde degradation to 2-hydroxypentadienoate (6 reactions)
- 2-amino-3-carboxymuconate semialdehyde degradation to glutaryl-CoA (7 reactions)
- 2-aminoethylphosphonate degradation I (3 reactions)
- 2-aminoethylphosphonate degradation II (2 reactions)
- 2-aminoethylphosphonate degradation III (2 reactions)
- 2-aminophenol degradation (6 reactions)
- 2-chloroacrylate degradation I (9 reactions)
- 2-chloroacrylate degradation II (2 reactions)
- 2-chlorobenzoate degradation (1 reactions)
- 2-hydroxybiphenyl degradation (5 reactions)
- 2-hydroxypenta-2,4-dienoate degradation (4 reactions)
- 2-isopropylphenol degradation (4 reactions)
- 2-methylcitrate cycle I (5 reactions)
- 2-methylcitrate cycle II (6 reactions)
- 2-methylpropene degradation (9 reactions)
- 2-nitrobenzoate degradation I (9 reactions)
- 2-nitrobenzoate degradation II (7 reactions)
- 2-nitrophenol degradation (2 reactions)
- 2-nitrotoluene degradation (6 reactions)
- 2-O-α-mannosyl-D-glycerate degradation (2 reactions)
- 2-oxobutanoate degradation I (5 reactions)
- 2-oxobutanoate degradation II (3 reactions)
- 2-propylphenol degradation (4 reactions)
- 3,3'-disulfanediyldipropannoate degradation (4 reactions)
- 3,3'-thiodipropanoate degradation (4 reactions)
- 3,4,6-trichlorocatechol degradation (14 reactions)
- 3,4-dichlorobenzoate degradation (4 reactions)
- 3,4-dichlorotoluene degradation (7 reactions)
- 3,5,6-trichloro-2-pyridinol degradation (2 reactions)
- 3,5-dichlorocatechol degradation (12 reactions)
- 3,6-anhydro-α-L-galactopyranose degradation (7 reactions)
- 3-(4-sulfophenyl)butanoate degradation (3 reactions)
- 3-chlorobenzoate degradation I (via chlorocatechol) (4 reactions)
- 3-chlorobenzoate degradation II (via protocatechuate) (7 reactions)
- 3-chlorobenzoate degradation III (via gentisate) (2 reactions)
- 3-chlorocatechol degradation I (ortho) (7 reactions)
- 3-chlorocatechol degradation II (ortho) (7 reactions)
- 3-chlorocatechol degradation III (meta pathway) (7 reactions)
- 3-chlorotoluene degradation I (2 reactions)
- 3-chlorotoluene degradation II (4 reactions)
- 3-hydroxypropanoate cycle (16 reactions)
- 3-hydroxypropanoate/4-hydroxybutanate cycle (23 reactions)
- 3-methylquinoline degradation (5 reactions)
- 3-oxoadipate degradation (2 reactions)
- 3-phenylpropanoate and 3-(3-hydroxyphenyl)propanoate degradation (10 reactions)
- 3-phenylpropanoate and 3-(3-hydroxyphenyl)propanoate degradation to 2-hydroxypentadienoate (6 reactions)
- 3-phenylpropanoate degradation (12 reactions)
- 3-phosphoinositide degradation (9 reactions)
- 3-sulfopropanediol degradation (3 reactions)
- 4,4'-disulfanediyldibutanoate degradation (3 reactions)
- 4,5-dichlorocatechol degradation (11 reactions)
- 4-amino-3-hydroxybenzoate degradation (12 reactions)
- 4-aminobutanoate degradation I (2 reactions)
- 4-aminobutanoate degradation II (2 reactions)
- 4-aminobutanoate degradation III (4 reactions)
- 4-aminobutanoate degradation IV (2 reactions)
- 4-aminobutanoate degradation V (8 reactions)
- 4-aminophenol degradation (6 reactions)
- 4-chloro-2-methylphenoxyacetate degradation (2 reactions)
- 4-chlorobenzoate degradation (4 reactions)
- 4-chlorocatechol degradation (8 reactions)
- 4-chloronitrobenzene degradation (15 reactions)
- 4-coumarate degradation (aerobic) (7 reactions)
- 4-coumarate degradation (anaerobic) (9 reactions)
- 4-deoxy-L-threo-hex-4-enopyranuronate degradation (6 reactions)
- 4-ethylphenol degradation (anaerobic) (8 reactions)
- 4-hydroxyacetophenone degradation (7 reactions)
- 4-hydroxymandelate degradation (7 reactions)
- 4-hydroxyphenylacetate degradation (9 reactions)
- 4-hydroxyphenylpyruvate biosynthesis (1 reactions)
- 4-methylcatechol degradation (ortho cleavage) (7 reactions)
- 4-methylphenol degradation to protocatechuate (4 reactions)
- 4-nitrobenzoate degradation (4 reactions)
- 4-nitrophenol degradation I (9 reactions)
- 4-nitrophenol degradation II (9 reactions)
- 4-nitrotoluene degradation I (5 reactions)
- 4-nitrotoluene degradation II (11 reactions)
- 4-oxopentanoate degradation (10 reactions)
- 4-sulfocatechol degradation (6 reactions)
- 4-toluenecarboxylate degradation (3 reactions)
- 4-toluenesulfonate degradation I (4 reactions)
- 4-toluenesulfonate degradation II (1 reactions)
- 5,5'-dehydrodivanillate degradation (4 reactions)
- 5-chloro-3-methyl-catechol degradation (5 reactions)
- 5-hydroxymethylfurfural degradation (13 reactions)
- 5-nitroanthranilate degradation (6 reactions)
- 9-cis, 11-trans-octadecadienoyl-CoA degradation (isomerase-dependent, yeast) (10 reactions)
- A series fagopyritols biosynthesis (4 reactions)
- abscisic acid degradation by glucosylation (4 reactions)
- abscisic acid degradation to 7'-hydroxyabscisate (1 reactions)
- abscisic acid degradation to neophaseic acid (2 reactions)
- abscisic acid degradation to phaseic acid (4 reactions)
- acetaldehyde biosynthesis I (1 reactions)
- acetaldehyde biosynthesis II (1 reactions)
- acetate and ATP formation from acetyl-CoA I (2 reactions)
- acetate and ATP formation from acetyl-CoA II (1 reactions)
- acetate conversion to acetyl-CoA (1 reactions)
- acetate formation from acetyl-CoA (succinate) (1 reactions)
- acetoacetate degradation (to acetyl CoA) (4 reactions)
- acetoin degradation (1 reactions)
- acetone degradation I (to methylglyoxal) (6 reactions)
- acetone degradation II (to acetoacetate) (2 reactions)
- acetone degradation III (to propane-1,2-diol) (5 reactions)
- acetyl-CoA biosynthesis III (from citrate) (1 reactions)
- acetylene degradation (5 reactions)
- acrylate degradation (6 reactions)
- acrylonitrile degradation I (2 reactions)
- acrylonitrile degradation II (1 reactions)
- adamantanone degradation (8 reactions)
- adenine and adenosine salvage I (2 reactions)
- adenosine nucleotides degradation I (12 reactions)
- adenosine nucleotides degradation II (5 reactions)
- adenosine nucleotides degradation III (1 reactions)
- agarose degradation (3 reactions)
- aldoxime degradation (3 reactions)
- alginate degradation (13 reactions)
- alkane oxidation (28 reactions)
- alkylnitronates degradation (4 reactions)
- allantoin degradation IV (anaerobic) (9 reactions)
- allantoin degradation to glyoxylate I (3 reactions)
- allantoin degradation to glyoxylate II (4 reactions)
- allantoin degradation to glyoxylate III (4 reactions)
- allantoin degradation to ureidoglycolate I (urea producing) (2 reactions)
- allantoin degradation to ureidoglycolate II (ammonia producing) (3 reactions)
- aminopropanol phosphate biosynthesis I (2 reactions)
- ammonia assimilation cycle I (2 reactions)
- ammonia assimilation cycle II (2 reactions)
- ammonia assimilation cycle III (2 reactions)
- ammonia oxidation I (aerobic) (3 reactions)
- ammonia oxidation II (anaerobic) (5 reactions)
- ammonia oxidation III (3 reactions)
- ammonia oxidation IV (autotrophic ammonia oxidizers) (4 reactions)
- amygdalin and prunasin degradation (4 reactions)
- anaerobic aromatic compound degradation (Thauera aromatica) (41 reactions)
- anandamide degradation (1 reactions)
- androstenedione degradation (27 reactions)
- anhydromuropeptides recycling I (15 reactions)
- anhydromuropeptides recycling II (9 reactions)
- aniline degradation (5 reactions)
- anthranilate degradation I (aerobic) (3 reactions)
- anthranilate degradation II (aerobic) (4 reactions)
- anthranilate degradation III (anaerobic) (2 reactions)
- anthranilate degradation IV (aerobic) (2 reactions)
- Antibiotic degradation (6 reactions)
- arginine dependent acid resistance (1 reactions)
- aromatic  glucosinolate activation (5 reactions)
- aromatic biogenic amine degradation (bacteria) (8 reactions)
- aromatic compounds degradation via β-ketoadipate (11 reactions)
- arsenate reduction (respiratory) (1 reactions)
- arsonoacetate degradation (2 reactions)
- ascorbate recycling (cytosolic) (10 reactions)
- assimilatory sulfate reduction I (5 reactions)
- assimilatory sulfate reduction II (3 reactions)
- assimilatory sulfate reduction III (3 reactions)
- atrazine degradation I (aerobic) (4 reactions)
- atrazine degradation II (4 reactions)
- atrazine degradation III (3 reactions)
- autoinducer AI-2 degradation (3 reactions)
- B series fagopyritols biosynthesis (4 reactions)
- baicalein degradation (hydrogen peroxide detoxification) (4 reactions)
- benzene degradation (2 reactions)
- benzenesulfonate degradation (1 reactions)
- benzoate degradation I (aerobic) (2 reactions)
- benzoate degradation II (aerobic and anaerobic) (1 reactions)
- benzoyl-CoA degradation I (aerobic) (7 reactions)
- benzoyl-CoA degradation II (anaerobic) (8 reactions)
- benzoyl-CoA degradation III (anaerobic) (11 reactions)
- betanidin degradation (1 reactions)
- Bifidobacterium shunt (20 reactions)
- bile acids degradation (23 reactions)
- biphenyl degradation (6 reactions)
- bisphenol A degradation (5 reactions)
- brassinosteroids inactivation (11 reactions)
- bupropion degradation (8 reactions)
- butachlor degradation (6 reactions)
- butane degradation (4 reactions)
- caffeine degradation I (main, plants) (3 reactions)
- caffeine degradation II (4 reactions)
- caffeine degradation III (bacteria, via demethylation) (13 reactions)
- caffeine degradation IV (bacteria, via demethylation and oxidation) (16 reactions)
- caffeine degradation V (bacteria, via trimethylurate) (10 reactions)
- Calvin-Benson-Bassham cycle (13 reactions)
- canavanine degradation (2 reactions)
- carbazole degradation (7 reactions)
- carbon disulfide oxidation I (anaerobic) (2 reactions)
- carbon disulfide oxidation II (aerobic) (3 reactions)
- carbon disulfide oxidation III (metazoa) (5 reactions)
- carbon monoxide oxidation to CO2 (1 reactions)
- carbon tetrachloride degradation I (8 reactions)
- carbon tetrachloride degradation II (9 reactions)
- carotenoid cleavage (11 reactions)
- catechol degradation I (meta-cleavage pathway) (7 reactions)
- catechol degradation II (meta-cleavage pathway) (11 reactions)
- catechol degradation III (ortho-cleavage pathway) (8 reactions)
- catechol degradation to β-ketoadipate (6 reactions)
- catechol degradation to 2-hydroxypentadienoate I (3 reactions)
- catechol degradation to 2-hydroxypentadienoate II (7 reactions)
- cellulose and hemicellulose degradation (cellulolosome) (3 reactions)
- cellulose degradation I (cellulosome) (2 reactions)
- cellulose degradation II (fungi) (6 reactions)
- ceramide degradation (5 reactions)
- chitin degradation I (archaea) (9 reactions)
- chitin degradation II (Vibrio) (6 reactions)
- chitin degradation III (Serratia) (7 reactions)
- chitin derivatives degradation (9 reactions)
- chitobiose degradation (2 reactions)
- chlorinated phenols degradation (4 reactions)
- chlorobenzene degradation (2 reactions)
- chlorogenic acid degradation (2 reactions)
- chlorophyll a degradation I (7 reactions)
- chlorophyll a degradation II (6 reactions)
- chlorophyll a degradation III (3 reactions)
- chlorosalicylate degradation (9 reactions)
- chlorzoxazone degradation (2 reactions)
- cholesterol degradation to androstenedione I (cholesterol oxidase) (20 reactions)
- cholesterol degradation to androstenedione II (cholesterol dehydrogenase) (25 reactions)
- choline degradation I (2 reactions)
- choline degradation II (2 reactions)
- choline degradation III (1 reactions)
- choline degradation IV (4 reactions)
- choline-O-sulfate degradation (3 reactions)
- chondroitin sulfate degradation (metazoa) (1 reactions)
- chondroitin sulfate degradation I (bacterial) (10 reactions)
- cinnamate and 3-hydroxycinnamate degradation to 2-hydroxypentadienoate (6 reactions)
- cis-genanyl-CoA degradation (9 reactions)
- citrate degradation (4 reactions)
- citronellol degradation (5 reactions)
- CO2 fixation into oxaloacetate (anaplerotic) (2 reactions)
- coniferin metabolism (4 reactions)
- conversion of succinate to propanoate (3 reactions)
- coumarin metabolism (to melilotic acid) (3 reactions)
- creatine biosynthesis (2 reactions)
- creatinine degradation I (4 reactions)
- creatinine degradation II (5 reactions)
- creatinine degradation III (3 reactions)
- crotonyl-CoA/ethylmalonyl-CoA/hydroxybutyryl-CoA cycle (engineered) (16 reactions)
- curcumin degradation (2 reactions)
- cyanate degradation (3 reactions)
- cyanide degradation (1 reactions)
- cyanide detoxification I (3 reactions)
- cyanurate degradation (3 reactions)
- cyclobis-(1→6)-α-nigerosyl degradation (3 reactions)
- cyclohexane-1-carboxylate degradation (anaerobic) (3 reactions)
- cyclohexanol degradation (5 reactions)
- cytokinins degradation (5 reactions)
- D-allose degradation (3 reactions)
- D-altritol and galactitol degradation (4 reactions)
- D-arabinose degradation I (5 reactions)
- D-arabinose degradation II (3 reactions)
- D-arabinose degradation III (6 reactions)
- D-arabitol degradation (2 reactions)
- D-arginine degradation (4 reactions)
- D-carnitine degradation I (4 reactions)
- D-carnitine degradation II (6 reactions)
- D-erythronate degradation I (3 reactions)
- D-erythronate degradation II (4 reactions)
- D-fructuronate degradation (4 reactions)
- D-galactarate degradation I (6 reactions)
- D-galactarate degradation II (3 reactions)
- D-galactonate degradation (4 reactions)
- D-galactosamine and N-acetyl-D-galactosamine degradation (3 reactions)
- D-galactose degradation I (Leloir pathway) (11 reactions)
- D-galactose degradation II (3 reactions)
- D-galactose degradation IV (5 reactions)
- D-galactose degradation V (Leloir pathway) (11 reactions)
- D-galactose detoxification (6 reactions)
- D-galacturonate degradation I (5 reactions)
- D-galacturonate degradation II (6 reactions)
- D-galacturonate degradation III (4 reactions)
- D-glucarate degradation I (7 reactions)
- D-glucarate degradation II (4 reactions)
- D-gluconate degradation (1 reactions)
- D-glucosaminate degradation (2 reactions)
- D-glucuronate degradation I (7 reactions)
- D-glucuronate degradation II (7 reactions)
- D-malate degradation (1 reactions)
- D-mannose degradation (1 reactions)
- D-myo-inositol (1,4,5)-trisphosphate degradation (3 reactions)
- D-serine degradation (3 reactions)
- D-serine metabolism (4 reactions)
- D-sorbitol biosynthesis I (3 reactions)
- D-sorbitol degradation I (3 reactions)
- D-sorbitol degradation II (2 reactions)
- D-threitol degradation (4 reactions)
- D-threonate degradation (3 reactions)
- D-xylose degradation I (5 reactions)
- D-xylose degradation II (2 reactions)
- D-xylose degradation III (6 reactions)
- D-xylose degradation IV (7 reactions)
- D-xylose degradation V (6 reactions)
- daidzin and daidzein degradation (5 reactions)
- deethylsimazine degradation (2 reactions)
- dermatan sulfate degradation (metazoa) (1 reactions)
- dermatan sulfate degradation I (bacterial) (5 reactions)
- dhurrin degradation (2 reactions)
- diacylglycerol biosynthesis (PUFA enrichment in oilseed) (1 reactions)
- dibenzo-p-dioxin degradation (5 reactions)
- dibenzofuran degradation (4 reactions)
- dibenzothiophene desulfurization (7 reactions)
- diethylphosphate degradation (2 reactions)
- dimethyl sulfide biosynthesis from methionine (2 reactions)
- dimethyl sulfide degradation I (2 reactions)
- dimethyl sulfide degradation II (oxidation) (5 reactions)
- dimethyl sulfide degradation III (oxidation) (1 reactions)
- dimethyl sulfone degradation (1 reactions)
- dimethyl sulfoxide degradation (1 reactions)
- dimethylsulfoniopropanoate degradation I (cleavage) (1 reactions)
- dimethylsulfoniopropanoate degradation II (cleavage) (3 reactions)
- dimethylsulfoniopropanoate degradation III (demethylation) (2 reactions)
- diphenyl ethers degradation (4 reactions)
- diphenylamine degradation (1 reactions)
- dissimilatory sulfate reduction I (to hydrogen sufide)) (4 reactions)
- dissimilatory sulfate reduction II (to thiosulfate) (6 reactions)
- dopamine degradation (5 reactions)
- echinocandin B degradation (3 reactions)